il17d (ZFIN:ZDB-GENE-061031-4)
Organism: Danio rerio
Type: Gene Ontology causal activity model

Annotated activities:
- il17d acts causally upstream of or within cellular response to lipopolysaccharide [direct assay: PMID 16677828]